Pathway: UDP-N-acetyl-alpha-D-glucosamine biosynthesis
Organism: Limosilactobacillus fermentum (strain NBRC 3956 / LMG 18251) (Lactobacillus fermentum)

Class: Nucleotide-sugar biosynthesis

Sub-pathway: N-acetyl-alpha-D-glucosamine 1-phosphate from alpha-D-glucosamine 6-phosphate (route II)
Step 2 of 2: Bifunctional protein GlmU, gene glmU (LAF_0195), UniProt B2GFE2, EC 2.7.7.23, 2.3.1.157
  alpha-D-glucosamine 1-phosphate + acetyl-CoA = N-acetyl-alpha-D-glucosamine 1-phosphate + CoA + H(+) [RHEA:13725]
  N-acetyl-alpha-D-glucosamine 1-phosphate + UTP + H(+) = UDP-N-acetyl-alpha-D-glucosamine + diphosphate [RHEA:13509]
  Cofactors: Mg(2+)
  Location: Cytoplasm
  Evidence for the pathway: by sequence model

Sub-pathway: UDP-N-acetyl-alpha-D-glucosamine from N-acetyl-alpha-D-glucosamine 1-phosphate
Step 1 of 1: Bifunctional protein GlmU, gene glmU (LAF_0195), UniProt B2GFE2, EC 2.7.7.23, 2.3.1.157
  alpha-D-glucosamine 1-phosphate + acetyl-CoA = N-acetyl-alpha-D-glucosamine 1-phosphate + CoA + H(+) [RHEA:13725]
  N-acetyl-alpha-D-glucosamine 1-phosphate + UTP + H(+) = UDP-N-acetyl-alpha-D-glucosamine + diphosphate [RHEA:13509]
  Cofactors: Mg(2+)
  Location: Cytoplasm
  Evidence for the pathway: by sequence model
